Compound: Palmatine
KEGG compound C05315
Also called: 5,6-Dihydro-2,3,9,10-tetramethoxydibenzo[a,g]quinolizinium

Properties:
  Formula: C21H22NO4
  Exact mass: 352.1549
  Mol weight: 352.40

Reactions:
  S-Adenosyl-L-methionine + Columbamine <=> S-Adenosyl-L-homocysteine + Palmatine (R03721, EC 2.1.1.118)
  S-Adenosyl-L-methionine + Palmatine + 2 NADPH <=> S-Adenosyl-L-homocysteine + Corydaline + 2 NADP+ (R07241, EC 2.1.1.147)
  Tetrahydropalmatine + 2 Oxygen + H+ <=> Palmatine + 2 Hydrogen peroxide (R08795, EC 1.3.3.8)

Pathways:
  Isoquinoline alkaloid biosynthesis (map00950)
  Biosynthesis of secondary metabolites (map01110)

Classification:
  Phytochemical compounds > Alkaloids > Alkaloids derived from tyrosine > Isoquinoline alkaloids

Cross-references:
  CAS: 3486-67-7
  PubChem: 7697
  KNApSAcK: C00001898 C00027159
  NIKKAJI: J12.970D
